Reaction: a reduced two electron carrier (MNXM36) + ATP (MNXM3) + Co2-MtmC-Proteins (MNXM731332) = ADP (MNXM40333) + a [Co(I) methylamine-specific corrinoid protein] (MNXM8886) + Acceptor (MNXM8975) + phosphate (MNXM9)
Not balanced or not checked.
Compounds:
- a reduced two electron carrier (MNXM36; metacycM:Donor-H2), H4*, charge 0, SMILES [H][*]([H])([H])[H]
- ATP (MNXM3; chebi:30616), C10H12N5O13P3, charge -4, SMILES NC1=NC=NC2=C1N=CN2[C@@H]1O[C@H](COP(=O)([O-])OP(=O)([O-])OP(=O)([O-])[O-])[C@@H](O)[C@H]1O
- Co2-MtmC-Proteins (MNXM731332; seedM:cpd26744), C54H78CoN14O9*2, charge 0, SMILES [*][NH2+][C@@H](CC1=CN=CN1[Co-3]123N4C5=C(CCC(N)=O)[C@](C)(CC(N)=O)C4=C(C)C4=[N+]1[C@@](C)([C@H]1[C@H](CC(N)=O)[C@@](C)(CCC(=O)NC[C@@H](C)O)C(=C(C)C6=[N+]2C(=C5)C(C)(C)[C@@H]6CCC(N)=O)N13)[C@@](C)(CC(N)=O)[C@@H]4CCC(N)=O)C([*])=O
- ADP (MNXM40333; chebi:456216), C10H12N5O10P2, charge -3, SMILES NC1=NC=NC2=C1N=CN2[C@@H]1O[C@H](COP(=O)([O-])OP(=O)([O-])[O-])[C@@H](O)[C@H]1O
- a [Co(I) methylamine-specific corrinoid protein] (MNXM8886; metacycM:MtmC-Proteins), C54H79CoN14O9*2, charge 0, SMILES [*]N[C@@H](CC1=CNC=[N+]1[Co-4]123N4C5=C(C)C6=[N+]1C(=CC1=[N+]2C(=C(C)C2=[N+]3[C@@](C)([C@H]4[C@H](CC(N)=O)[C@@]5(C)CCC(=O)NC[C@@H](C)O)[C@@](C)(CC(N)=O)[C@@H]2CCC(N)=O)[C@@](C)(CC(N)=O)[C@@H]1CCC(N)=O)C(C)(C)[C@@H]6CCC(N)=O)C([*])=O
- Acceptor (MNXM8975; keggC:C00028)
- phosphate (MNXM9; chebi:43474), HO4P, charge -2, SMILES [H]OP(=O)([O-])[O-]

The same reaction in each source database:
- ModelSEED: ATP + Co2-MtmC-Proteins + Donor-H2 = ADP + Phosphate + Acceptor + MtmC-Proteins

Names: [Co(II) methylamine-specific corrinoid protein] reductase; RXN-12915.c

Source identifiers: ModelSEED rxn23245
MetaNetX MNXR176526
